Organism: Saccharomyces cerevisiae S288C
EC: 2.3.1.23, 2.3.1.51, 2.3.1.n7
Location: Membrane; Single-pass membrane protein (Potential)
General function: Involved in acyltransferase activity
Specific function: May be an acyltransferase with an altered substrate specificity that enables it to use a C-26-CoA in place of the C-16 or C-18-CoAs used by the wild-type protein

Reactions:
oleoyl-CoA + 1-oleyl-2-lyso-phosphatidate => Coenzyme A + PA(18:1(9Z)/18:1(9Z))
PA(16:0/0:0) + Palmityl-CoA => Coenzyme A + PA(16:0/16:0)
PA(16:0/0:0) + Palmityl-CoA => DG(16:0/16:0/0:0) + Coenzyme A
PA(16:0/0:0) + Palmitic acid => PA(16:0/16:0) + Coenzyme A
acyl-CoA + PA(18:1(9Z)/0:0) <=> hydron + LPA(16:0/0:0) + Coenzyme A

Pathways:
Cardiolipin Biosynthesis (PW002431); Cardiolipin Biosynthesis CL(10:0/10:0/10:0/28:0) (PW003484); Cardiolipin Biosynthesis CL(10:0/10:0/10:0/30:0) (PW003501); Cardiolipin Biosynthesis CL(10:0/10:0/12:0/26:0) (PW003502); Cardiolipin Biosynthesis CL(10:0/10:0/12:0/28:0) (PW003503); Glycerolipid metabolism (ec00561); Glycerophospholipid metabolism (ec00564)

Metabolites:
Coenzyme A; Palmitic acid; Palmityl-CoA; oleoyl-CoA; hydron; DG(16:0/16:0/0:0); PA(16:0/0:0); PA(16:0/16:0); 1-oleyl-2-lyso-phosphatidate

Gene Ontology:
Component: cell part; membrane
Function: transferase activity, transferring acyl groups; transferase activity, transferring acyl groups other than amino-acyl groups; acyltransferase activity; O-acyltransferase activity; acylglycerol O-acyltransferase activity; 1-acylglycerol-3-phosphate O-acyltransferase activity; catalytic activity; transferase activity
Process: metabolic process; organophosphate metabolic process; phospholipid metabolic process; phospholipid biosynthetic process

References:
PMID 8408076, PMID 9169867

Protein: Probable 1-acyl-sn-glycerol-3-phosphate acyltransferase (SLC1, YDL052C, UniProt P33333); also called 1-AGP acyltransferase, 1-AGPAT, Lysophosphatidic acid acyltransferase, LPAAT